SNORA33 (Homo sapiens): relations recorded in Comparative Toxicogenomics Database

SNORA33 is affected by (-)-epigallocatechin 3-gallate [PMID 22079256]; Lactic Acid [PMID 30851411]; aristolochic acid A [PMID 33212167]; methylisothiazolinone [PMID 31629900]; methylparaben [PMID 31745603]; phorbol 13-acetate 12-myristate [PMID 31068361]; potassium chromate [PMID 22079256]; sunitinib [PMID 31533062]; temozolomide [PMID 31758290].